A tailoring enzyme of natural product biosynthesis.

Organism: Aspergillus versicolor

Reaction 1: acetylation. Acetylates the arginine of the diketopiperazine substrate
  N=C(N)NCCC[C@@H]1NC(=O)[C@H](Cc2onc3ccccc23)NC1=O => CC(=O)/N=C(\N)NCCC[C@@H]1NC(=O)[C@H](Cc2onc3ccccc23)NC1=O
  reaction SMARTS: [#7:1]-[#6:2](=[#7:3])-[#7:4]-[#6:5]-[#6:6]-[#6:7]-[#6@@H:8]-1-[#7:9]-[#6:10](=[O:11])-[#6@H:12](-[#6:13]-[c:14]2[o:22][n:21][c:20]3[c:19][c:18][c:17][c:16][c:15]23)-[#7:23]-[#6:24]-1=[O:25]>>[#6:1]-[#6:2](=[O:3])\[#7:4]=[#6:5](/[#7:6])-[#7:7]-[#6:8]-[#6:9]-[#6:10]-[#6@@H:11]-1-[#7:12]-[#6:13](=[O:14])-[#6@H:15](-[#6:16]-[c:17]2[o:25][n:24][c:23]3[c:22][c:21][c:20][c:19][c:18]23)-[#7]-[#6]-1=[O]
  evidence: Heterologous expression; doi:10.1038/s41589-022-01246-6

References: doi:10.1038/s41589-022-01246-6

The enzyme is AvaD, GNAT family N-acetyltransferase (MITE MITE0000145; uniprot P9WEK5, genpept UZP48216.1).